# NADH-ubiquinone oxidoreductase chain 2 (gene ND2, UniProt Q7JAT5, BMDBP00330)

Organism: Bos taurus
Type: enzyme
General function: Energy production and conversion
Specific function: Core subunit of the mitochondrial membrane respiratory chain NADH dehydrogenase (Complex I) that is believed to belong to the minimal assembly required for catalysis. Complex I functions in the transfer of electrons from NADH to the respiratory chain. The immediate electron acceptor for the enzyme is believed to be ubiquinone.

## Associated metabolites
Ubiquinol; QH2; NADH; Ubiquinone; Ubiquinol-6